2-deoxy-D-ribose 1-phosphate degradation in Desulfitobacterium hafniense (strain Y51)

Class: Carbohydrate degradation

Sub-pathway: D-glyceraldehyde 3-phosphate and acetaldehyde from 2-deoxy-alpha-D-ribose 1-phosphate
Step 1 of 2: Phosphopentomutase, gene deoB (DSY2312), UniProt Q24V41, EC 5.4.2.7
  2-deoxy-alpha-D-ribose 1-phosphate = 2-deoxy-D-ribose 5-phosphate [RHEA:27658]
  alpha-D-ribose 1-phosphate = D-ribose 5-phosphate [RHEA:18793]
  Cofactors: Mn(2+)
  Location: Cytoplasm
  Function: Isomerase that catalyzes the conversion of deoxy-ribose 1-phosphate (dRib-1-P) and ribose 1-phosphate (Rib-1-P) to deoxy-ribose 5-phosphate (dRib-5-P) and ribose 5-phosphate (Rib-5-P), respectively.
  Evidence for the pathway: by sequence model
Step 2 of 2: Deoxyribose-phosphate aldolase, gene deoC (DSY3104), UniProt Q24SU9, EC 4.1.2.4
  2-deoxy-D-ribose 5-phosphate = D-glyceraldehyde 3-phosphate + acetaldehyde [RHEA:12821]
  Location: Cytoplasm
  Evidence for the pathway: by sequence model
